Relations of Homo sapiens JAK3 in PhosphoSitePlus, through Pathway Commons

JAK3 changes the state of ELAVL1 [PMID 15592455, 17360941, 20068231, 20090780, 20190765, 21403953 and 9 more]; JAK1 [PMID 7481768, 7568005, 7659163, 8022485, 8124718, 8624803 and 43 more]; SHC1 [PMID 8041791, 8264620, 16212621, 17056533, 24795043]; STAT5A [PMID 7479881, 7489741, 7543676, 7568001, 7719937, 7719938 and 156 more].
JAK3 controls phosphorylation of CTNNB1 [PMID 17318191, 18180459, 20026641, 20736484, 20840866, 21983960 and 6 more]; ELAVL1 [PMID 15592455, 17360941, 20068231, 20090780, 20190765, 21403953 and 9 more]; EZH2 [PMID 27297789, 32631994]; JAK1 [PMID 7568005, 10825200, 11641425, 11909529, 12559972, 14625304 and 31 more]; NFATC1 [PMID 23263556, 24465763]; PLD2 [PMID 19715678, 20176813, 21414324, 23378025, 26124282]; SHC1 [PMID 24795043]; SIGLEC10 [PMID 11733002, 12163025, 24667141, 24927040]; STAT1 [PMID 7544001, 7719937, 8197134, 9153303, 9724754, 10542198 and 135 more]; STAT5A [PMID 7479881, 7543676, 7568001, 7719937, 7719938, 7777534 and 146 more].